Organism: Verminephrobacter eiseniae (strain EF01-2)

Member: Apolipoprotein N-acyltransferase, gene lnt (Veis_2158), UniProt A1WJU9, EC 2.3.1.269
  N-terminal S-1,2-diacyl-sn-glyceryl-L-cysteinyl-[lipoprotein] + a glycerophospholipid = N-acyl-S-1,2-diacyl-sn-glyceryl-L-cysteinyl-[lipoprotein] + a 2-acyl-sn-glycero-3-phospholipid + H(+) [RHEA:48228]
  Location: Cell inner membrane; Multi-pass membrane protein
  Evidence for the pathway: by sequence model

Pathway: lipoprotein biosynthesis (N-acyl transfer) (protein modification) in Verminephrobacter eiseniae (strain EF01-2).
